pyruvate fermentation to (R)-acetoin I (MetaCyc pathway; reactions matched in BKMS-react)

1. 2 pyruvate = 2-acetolactate + CO2
   enzyme: pyruvate decarboxylase (EC 4.1.1.1) [Arabidopsis thaliana PDC1, PDC2, PDC3, PDC4]; acetolactate synthase (EC 2.2.1.6) [Saccharomyces cerevisiae S288C ILV2; Escherichia coli K-12 ilvB, ilvG, ilvH, ilvI, ilvM, ilvN; Arabidopsis thaliana ALS; Bacillus subtilis subsp. subtilis str. 168 ilvB, ilvH, alsS]
   note: TPP-dependent enzymatic reaction (R00014+R03050); TPP-dependent enzymatic reaction (R00014+R04672); natural substrates
   ids: KEGG R00006,R00226; MetaCyc ACETOLACTSYN-RXN; SABIO-RK 6473,749; BRENDA BR37100,BS386675
2. (R)-acetoin + NAD+ = diacetyl + NADH + H+
   enzyme: aldehyde dehydrogenase (NAD+) (EC 1.2.1.3) [Homo sapiens ALDH1A1, ALDH1B1, ALDH3A2, ALDH3B2, ALDH7A1, ALDH9A1, ALDH2; Mus musculus Aldh1a1, Aldh1a7, Aldh1b1, Aldh3a2, Aldh3b2, Aldh3b3, Aldh7a1, Aldh9a1, Aldh2; Saccharomyces cerevisiae S288C ALD2, ALD3, HFD1; Arabidopsis thaliana ALDH22A1, ALDH2B4, ALDH2B7, ALDH2C4, ALDH3F1, ALDH3H1, ALDH3I1, ALDH7B4; Bacillus subtilis subsp. subtilis str. 168 ywdH, aldX, dhaS, aldY]; no enzyme assigned;  (EC 1.1.1); alcohol dehydrogenase (EC 1.1.1.1) [Homo sapiens ADH1A, ADH1B, ADH1C, ADH6, ADH7, ADH5; Mus musculus Adh1, Adh7, Adh5; Saccharomyces cerevisiae S288C ADH1, ADH2, ADH3, ADH4, ADH5, SFA1; Escherichia coli K-12 yiaY, adhE, adhP, eutG, frmA; Arabidopsis thaliana ADH1, At1g22430, At1g22440, At1g32780, At1g64710, At4g22110, At5g24760, At5g42250, ADH2]; L-xylulose reductase (EC 1.1.1.10) [Homo sapiens DCXR; Mus musculus Dcxr]; L-threonine 3-dehydrogenase (EC 1.1.1.103) [Mus musculus Tdh; Escherichia coli K-12 yiaY, tdh; Bacillus subtilis subsp. subtilis str. 168 tdh]; sepiapterin reductase (L-erythro-7,8-dihydrobiopterin forming) (EC 1.1.1.153) [Homo sapiens SPR; Mus musculus Spr]; L-glycol dehydrogenase (EC 1.1.1.185); (S)-carnitine 3-dehydrogenase (EC 1.1.1.254); diacetyl reductase [(R)-acetoin forming] (EC 1.1.1.303) [Saccharomyces cerevisiae S288C BDH2]; diacetyl reductase [(S)-acetoin forming] (EC 1.1.1.304); (R,R)-butanediol dehydrogenase (EC 1.1.1.4) [Homo sapiens SORD; Saccharomyces cerevisiae S288C BDH1; Bacillus subtilis subsp. subtilis str. 168 bdhA]; alcohol dehydrogenase [NAD(P)+] (EC 1.1.1.71) [Homo sapiens CBR1; Mus musculus Cbr1]; (S,S)-butanediol dehydrogenase (EC 1.1.1.76); hydroxypyruvate reductase (EC 1.1.1.81) [Homo sapiens GRHPR; Mus musculus Grhpr; Saccharomyces cerevisiae S288C GOR1; Escherichia coli K-12 ghrA, ghrB; Arabidopsis thaliana HPR2, HPR3]; meso-2,3-butandiol dehydrogenase (EC 1.1.1.B20)
   note: This activity is usually associated with butanediol dehydrogenase activity (EC 1.1.1.4 or EC 1.1.1.76). While the butanediol dehydrogenase activity is reversible, diacetyl reductase activity is irreversible. The product can be either (R)-acetoin |CITS: [10938079]| or (S)-acetoin |CITS: [Ui97][2040298]|, depending on the enzyme. The enzyme from pigeon liver can also accept NADP+ as acceptor |CITS: [4152609]|.; natural substrates
   ids: KEGG R02343,R02855; MetaCyc ACETOINDEHYDROG-RXN,RXN-11036; SABIO-RK 2293; BRENDA BR49222,BS186985
3. (S)-2-Acetolactate + Acceptor <=> Diacetyl + CO2 + Reduced acceptor
   enzyme:  (EC SPONTANEOUS)
   note: This is a chemical, non-enzymatic reaction, that happens under aerobic conditions. However, there are some indications that there may be an enzyme that catalyzes the reaction. Heat treatment of crude extracts from Leuconostoc lactis cells reduced the rate of diacetyl formation from 2-acetolactate (ALA) |CITS: [11164316]| . A second study found that non-enzymatic decarboxylation does not fully explain the quantities of diacetyl produced by |FRAME: CPLX-5261|-defficient mutants of this strain |CITS: [Aymes99]|, and yet a third study found that there was a thermolabile component in the decarboxylation of ALA |CITS: [Rondags98]|.; natural substrates, generic
   ids: MetaCyc RXN-6081
Gene names in square brackets are Swiss-Prot proteins with that EC number.